Gα and Gβ protein subunits regulate glucose-initiated processes
Organism: Saccharomyces cerevisiae S288C
Type: Gene Ontology causal activity model
Gene products: ASC1, GPA1

Activities:
1. G-protein alpha-subunit binding, enabled by ASC1 [PMID 17591772]
   occurs in: cytoplasm [PMID 11914276]
   part of: regulation of amino acid metabolic process [PMID 34214075]

2. GTPase activity, enabled by GPA1 [PMID 11394869, PMID 1900495]
   occurs in: cytosol [PMID 26928762]
   part of: regulation of carbohydrate metabolic process [PMID 34214075]